# serine/threonine-protein kinase SBK
KEGG ortholog K08858
Symbol: SBK
EC: 2.7.11.1

## Functional classification
* KEGG Orthology (KO) > Brite Hierarchies > Protein families: metabolism > Protein kinases
* Enzymes > 2. Transferases > 2.7  Transferring phosphorus-containing groups > 2.7.11  Protein-serine/threonine kinases > 2.7.11.1  non-specific serine/threonine protein kinase
* Protein kinases > Serine/threonine kinases: Other > NKF1 family

## Genes in model organisms
* Homo sapiens (human): SBK3, SBK1, SBK2
* Mus musculus (house mouse): Sbk1, Sbk3, Sbk2
* Drosophila melanogaster (fruit fly): meng, CG4945
* Caenorhabditis elegans (nematode): C01C4.3
* Rattus norvegicus (rat): Sbk1, Sbk3, Sbk2
* Danio rerio (zebrafish): si:dkey-8e10.3, sbk3, bsk146, unm_sa1261, sbk1, si:ch211-171h4.3

## References
* Chou CM et al. Expression and characterization of a brain-specific protein kinase BSK146 from zebrafish. Biochem Biophys Res Commun 340:767-75 (2006) PMID:16403448
